References for The Macrotetrolide Antibiotic (MA) Family (TC 2.B.4)
============================================================

Eisenman, G., G. Szabo, S.G.A. McLaughlin and S.M. Ciani (1973). Molecular basis for the action of macrocyclic carriers on passive ionic translocation across lipid bilayer membranes. Bioenergetics 4: 93-148.
Harold, F.M., K.H. Altendorf and H. Hirata (1974). Probing membrane transport mechanisms with ionophores. Annals N.Y. Acad. Sci. 235: 149-160.
Kilbourn, B.T., J.D. Dunitz, L.A. Pioda, and W. Simon. (1967). Structure of the K+ complex with nonactin, a macrotetrolide antibiotic possessing highly specific K+ transport properties. J. Mol. Biol. 30: 559-563.